MNXR111550: 3-methylxanthine:oxygen oxidoreductase (N3-demethylating)

Reaction: NADH (MNXM10) + 3-methylxanthine (MNXM1890) + H(+) (MNXM1) + O2 (MNXM735438) = formaldehyde (MNXM1364673) + xanthine (MNXM174) + NAD(+) (MNXM8) + H2O (WATER)
Mass and charge balanced.
Compounds:
- NADH (MNXM10; chebi:57945), C21H27N7O14P2, charge -2, SMILES NC(=O)C1=CN([C@@H]2O[C@H](COP(=O)([O-])OP(=O)([O-])OC[C@H]3O[C@@H](N4C=NC5=C4N=CN=C5N)[C@H](O)[C@@H]3O)[C@@H](O)[C@H]2O)C=CC1
- 3-methylxanthine (MNXM1890; chebi:62208), C6H6N4O2, charge 0, SMILES CN1C(=O)NC(=O)C2=C1N=CN2
- H(+) (MNXM1; mnx:PROTON), H, charge 1, SMILES [H+]
- O2 (MNXM735438; chebi:15379), O2, charge 0, SMILES O=O
- formaldehyde (MNXM1364673; chebi:16842), CH2O, charge 0, SMILES [H]C([H])=O
- xanthine (MNXM174; chebi:17712), C5H4N4O2, charge 0, SMILES O=C1NC(=O)C2=C(NC=N2)N1
- NAD(+) (MNXM8; chebi:57540), C21H26N7O14P2, charge -1, SMILES NC(=O)C1=CC=C[N+]([C@@H]2O[C@H](COP(=O)([O-])OP(=O)([O-])OC[C@H]3O[C@@H](N4C=NC5=C4N=CN=C5N)[C@H](O)[C@@H]3O)[C@@H](O)[C@H]2O)=C1
- H2O (WATER; mnx:WATER), H2O, charge 0, SMILES [H]O[H]
EC numbers: 1.13.12.-; 1.14.13.179 (methylxanthine N(3)-demethylase)

The same reaction in each source database:
- KEGG R07967 (3-methylxanthine:oxygen oxidoreductase (N3-demethylating)): 3-Methylxanthine + NADH + H+ + Oxygen <=> Xanthine + NAD+ + Formaldehyde + H2O
- Rhea 30447: 3-methylxanthine + NADH + O2 + H(+) = xanthine + formaldehyde + NAD(+) + H2O
- ModelSEED rxn07757 (R07967; 3-methylxanthine demethylase; 3-methylxanthine:oxygen oxidoreductase (N3-demethylating)): NADH + O2 + H+ + 3-Methylxanthine = H2O + NAD + Formaldehyde + XAN
- VMH 3MXTHNOR: O2 + h + Nicotinamide adenine dinucleotide - reduced + 3-Methylxanthine => Water + Nicotinamide adenine dinucleotide + formaldehyde + Xanthine
